Reactions of EC class 1.2.7 outside named pathways (BKMS-react)

- aldehyde ferredoxin oxidoreductase (EC 1.2.7.5): an aldehyde + H2O + oxidized ferredoxin = a carboxylate + 2 H+ + reduced ferredoxin
   note: natural substrates, generic, protein
   ids: KEGG R07158; MetaCyc 1.2.7.5-RXN; BRENDA BR48032
- 2-oxoacid oxidoreductase (ferredoxin) (EC 1.2.7.11): a 2-oxocarboxylate + CoA + 2 oxidized ferredoxin = an acyl-CoA + CO2 + 2 reduced ferredoxin + 2 H+
   note: natural substrates, generic, protein
   ids: MetaCyc RXN-14474; BRENDA BR50605
- aldehyde ferredoxin oxidoreductase (EC 1.2.7.5); formaldehyde ferredoxin oxidoreductase (EC 1.2.7.B2): formaldehyde + H2O + 2 oxidized ferredoxin = formate + 2 reduced ferredoxin + 2 H+
   note: natural substrates, generic, protein
   ids: MetaCyc RXN-21602; BRENDA BR50606
- aldehyde ferredoxin oxidoreductase (EC 1.2.7.5): crotonaldehyde + H2O + oxidized ferredoxin = crotonate + H+ + reduced ferredoxin
   note: natural substrates, generic, protein
   ids: MetaCyc RXN-21604; BRENDA BS359385
- aldehyde ferredoxin oxidoreductase (EC 1.2.7.5): acetaldehyde + H2O + oxidized ferredoxin = acetate + H+ + reduced ferredoxin
   note: natural substrates, generic, protein
   ids: MetaCyc RXN-21603; BRENDA BS359390
- aldehyde ferredoxin oxidoreductase (EC 1.2.7.5): butyraldehyde + H2O + oxidized ferredoxin = butyrate + H+ + reduced ferredoxin
   note: natural substrates, generic, protein
   ids: MetaCyc RXN-21605; BRENDA BS359395
- aldehyde ferredoxin oxidoreductase (EC 1.2.7.5): propionaldehyde + H2O + oxidized ferredoxin = propionate + H+ + reduced ferredoxin
   note: natural substrates, generic, protein
   ids: MetaCyc RXN-21606; BRENDA BS359396
- aldehyde ferredoxin oxidoreductase (EC 1.2.7.5): benzaldehyde + H2O + oxidized ferredoxin = benzoic acid + H+ + reduced ferredoxin
   note: natural substrates, generic, protein
   ids: MetaCyc RXN-23193; BRENDA BS359398
- aldehyde ferredoxin oxidoreductase (EC 1.2.7.5): phenylacetaldehyde + H2O + oxidized ferredoxin = phenylacetate + H+ + reduced ferredoxin
   note: natural substrates, generic, protein
   ids: MetaCyc RXN-23192; BRENDA BS359400
- 3-methyl-2-oxobutanoate dehydrogenase (ferredoxin) (EC 1.2.7.7); indolepyruvate ferredoxin oxidoreductase (EC 1.2.7.8): hydroxyphenylpyruvate + CoA + oxidized ferredoxin = 4-hydroxyphenylacetyl-CoA + CO2 + reduced ferredoxin
   note: natural substrates, generic, protein
   ids: MetaCyc RXN-23388; BRENDA BS359423
- anaerobic carbon-monoxide dehydrogenase (EC 1.2.7.4): CO + H2O = CO2 + H2
   note: natural substrates
   ids: MetaCyc RXN-12907; BRENDA BS370136
-  (EC 1.2.7); pyruvate synthase (EC 1.2.7.1): Pyruvate + CoA + Oxidized flavodoxin <=> Acetyl-CoA + CO2 + Reduced flavodoxin
   note: natural substrates, generic
   ids: MetaCyc PYFLAVOXRE-RXN
- anaerobic carbon-monoxide dehydrogenase (EC 1.2.7.4): Methyl-Co(III) corrinoid protein + CoA + CO2 + Reduced ferredoxin <=> Acetyl-CoA + Co(I) corrinoid protein + H2O + Oxidized ferredoxin
   note: carbon monoxide dehydrogenase/acetyl-CoA synthase   multi-step reaction (see R07157+R08433); natural substrates, multi-step reaction, protein
   ids: KEGG R09317
- aldehyde ferredoxin oxidoreductase (EC 1.2.7.5): glutaraldehyde + H2O + oxidized ferredoxin [iron-sulfur] cluster = glutarate semialdehyde + H+ + reduced ferredoxin [iron-sulfur] cluster
   note: natural substrates, generic, protein
   ids: MetaCyc RXN-21607
- pyruvate synthase (EC 1.2.7.1): pyruvate + CoA + oxidized ferredoxin 1 = acetyl-CoA + CO2 + reduced ferredoxin 1 + H+
   note: natural substrates, generic, protein
   ids: BRENDA BS424982
- pyruvate synthase (EC 1.2.7.1): pyruvate + CoA + oxidized ferredoxin 2 = acetyl-CoA + CO2 + reduced ferredoxin 2 + H+
   note: natural substrates, generic, protein
   ids: BRENDA BS424983
- anaerobic carbon-monoxide dehydrogenase (EC 1.2.7.4): CO + H2O + oxidized cytochrome b = CO2 + reduced cytochrome b
   note: natural substrates
   ids: BRENDA BS359367
- formylmethanofuran dehydrogenase (EC 1.2.7.12): formylmethanofuran + H2O + ferredoxin = CO2 + methanofuran + reduced ferredoxin
   note: natural substrates
   ids: BRENDA BS438335
- aldehyde oxidoreductase WOR5 (EC 1.2.7.B3): hexanal + H2O + 2 oxidized ferredoxin = hexanoate + 2 reduced ferredoxin + 2 H+
   note: natural substrates
   ids: BRENDA BR50608
- anaerobic carbon-monoxide dehydrogenase (EC 1.2.7.4): CO + H2O + acceptor = CO2 + reduced acceptor
   note: natural substrates, generic
   ids: BRENDA BS372741
- formylmethanofuran dehydrogenase (EC 1.2.7.12): CO2 + methanofuran + reduced acceptor = formylmethanofuran + H2O + acceptor
   note: natural substrates, generic
   ids: BRENDA BS438289